ACADVL (acyl-CoA dehydrogenase, very long chain)
Signalling relations curated in SPIKE. Organism: Homo sapiens.

Interacts with: CDH1 (Y2H) [PMID 17145710]